Candidate Homo sapiens genes, from OCR of the figure and alias matching: CDK4, CCND1, MYC, BMI1, TBX2, TBX3, DMP1, JUNB, MDM2

Caption: Arf is induced by potentially oncogenic signals stemming from overexpression of oncogenes such as c-Myc, E2F-1, and activated Ras. This induction quenches inappropriate mitogenic signaling by diverting incipient cancer cells to undergo p53-dependent and -independent growth arrest or cell death. Arf expression is repressed by a number of nuclear proteins, such as Bmi1, Twist, Tbx2/3, and Pokemon. Dmp1 is unique in that it directly binds and activates the Arf promoter and induces cell cycle arrest in an Arf-dependent fashion. Both Dmp1-null and heterozygous mice show hypersensitivity to develop tumors in response to carcinogen DMBA and γ-irradiation. This phenotype could be explained by the inactivation of the Arf-Mdm2-p53 pathway in the absence of the functional Dmp1 protein, although it is possible that Dmp1 has targets other than Arf. D-type cyclins inhibit Dmp1’s transcriptional activity in a Cdk-independent fashion when E2Fs do not bind to the same promoter; however, D-cyclins cooperate with Dmp1 to activate the Arf promoter. The Dmp1 promoter is efficiently activated by the oncogenic Ras-Raf-MEK-ERK-Jun pathway but is repressed by overexpressed c-Myc, E2Fs, and by physiological mitogenic signaling. The induction of Arf by oncogenic Ras is largely dependent on Dmp1. We recently reported that the Dmp1-Arf pathway was inhibited by NF-κB proteins in response to genotoxic stress signaling ().
Paper: Signal Transduction Involving the Dmp1 Transcription Factor and its Alteration in Human Cancer. Takayuki Sugiyama, et al. Clin Med Oncol. 2008;2:209-219. PMC3161675, F3
Pathway figure: Signal Transduction Involving the Dmp1 Transcription Factor and its Alteration in Human Cancer
